MNXR187296: reaction in the MetaNetX namespace

Reaction: Primary-Alcohols (MNXM680779) + Halide (MNXM727919) = 1-Haloalkanes (MNXM728273) + H2O (WATER)
Not balanced or not checked.

The same reaction in each source database:
- ModelSEED rxn47154: H2O + 1-Haloalkanes = H+ + Halide + Primary-Alcohols
